PD00237 (cpd29450) in ModelSEED biochemistry

Consumed in:
- ATP + Amylotriose + PD00237 <=> MONOMER0-158 (rxn28134)
- MALK-MONOMER + PD00237 <=> MONOMER0-1761 (rxn28645)